MLST8 (MTOR associated protein, LST8 homolog (S. cerevisiae))
Signalling relations curated in SPIKE. Organism: Homo sapiens.

- Member of: mTORC2 (complex); mTORC1 (complex); Activated mTORC1 (complex)
- Upstream: RHEB activates (+) MLST8 by physical interaction [Kim 2003, PMID 12718876]
- Downstream: MLST8 activates (+) MTOR by physical interaction [Kim 2003, PMID 12718876]
- Interacts with: MTOR (IP) [PMID 12408816]; RPTOR (IP) [PMID 12408816]